2,3-dihydroxy-2,3-dihydro-p-cumate dehydrogenase
Rhea reaction RHEA:23772

Enzyme classification: EC 1.3.1.58, 2,3-dihydroxy-2,3-dihydro-p-cumate dehydrogenase
Equation: (2R,3S)-2,3-dihydroxy-2,3-dihydro-p-cumate + NAD(+) = 2,3-dihydroxy-p-cumate + NADH + H(+)
Left side:
- (2R,3S)-2,3-dihydroxy-2,3-dihydro-p-cumate [cis-5,6-dihydroxy-4-isopropylcyclohexa-1,3-dienecarboxylate]: CHEBI:58420; formula C10H13O4, charge -1; SMILES CC(C)C1=CC=C(C(=O)[O-])[C@@H](O)[C@H]1O
- NAD(+) [NAD(1−)]: CHEBI:57540; formula C21H26N7O14P2, charge -1; SMILES NC(=O)c1ccc[n+]([C@@H]2O[C@H](COP(=O)([O-])OP(=O)([O-])OC[C@H]3O[C@@H](n4cnc5c(N)ncnc54)[C@H](O)[C@@H]3O)[C@@H](O)[C@H]2O)c1
Right side:
- 2,3-dihydroxy-p-cumate: CHEBI:36647; formula C10H11O4, charge -1; SMILES CC(C)c1ccc(C(=O)[O-])c(O)c1O
- NADH [NADH(2−)]: CHEBI:57945; formula C21H27N7O14P2, charge -2; SMILES NC(=O)C1=CN([C@@H]2O[C@H](COP(=O)([O-])OP(=O)([O-])OC[C@H]3O[C@@H](n4cnc5c(N)ncnc54)[C@H](O)[C@@H]3O)[C@@H](O)[C@H]2O)C=CC1
- H(+) [hydron]: CHEBI:15378; formula H, charge 1; SMILES [H+]
Reaction SMILES (left to right): CC(C)C1=CC=C(C(=O)[O-])[C@@H](O)[C@H]1O.NC(=O)C1=CC=C[N+]([C@@H]2O[C@H](COP(=O)([O-])OP(=O)([O-])OC[C@H]3O[C@@H](N4C=NC5=C4N=CN=C5N)[C@H](O)[C@@H]3O)[C@@H](O)[C@H]2O)=C1>>CC(C)C1=C(O)C(O)=C(C(=O)[O-])C=C1.NC(=O)C1=CN([C@@H]2O[C@H](COP(=O)([O-])OP(=O)([O-])OC[C@H]3O[C@@H](N4C=NC5=C4N=CN=C5N)[C@H](O)[C@@H]3O)[C@@H](O)[C@H]2O)C=CC1.[H+]
Status: approved, chemically balanced.
Gene Ontology function: GO:0018511 2,3-dihydroxy-2,3-dihydro-p-cumate dehydrogenase activity
Cross-references: KEGG R05240; MetaCyc RXN-665

Enzymes curated in Swiss-Prot (2 proteins, 2 organisms):
- Pseudomonas putida (Arthrobacter siderocapsulatus): cmtB, 2,3-dihydroxy-2,3-dihydro-p-cumate dehydrogenase (P0C622)
- Pseudomonas putida (strain ATCC 700007 / DSM 6899 / JCM 31910 / BCRC 17059 / LMG 24140 / F1): cmtB, 2,3-dihydroxy-2,3-dihydro-p-cumate dehydrogenase (A5W4G5)

Literature: PMID:8631713
